MNXR140699: reaction in the MetaNetX namespace

Reaction: 3-[(2Z,4Z)-5-carbamoyl-3-(dimethylamino)-4-hydroxypenta-2,4-dien-1-yl]-1,8-dihydroxy-4-methylnaphthalene-2-carboxylate + NADP(+) + 2 CO + 2 H2O = O2 + NADPH + tetracycline
Mass and charge balanced.
Compounds:
- 3-[(2Z,4Z)-5-carbamoyl-3-(dimethylamino)-4-hydroxypenta-2,4-dien-1-yl]-1,8-dihydroxy-4-methylnaphthalene-2-carboxylate (MNXM1368577; metacycM:CPD-19263), C20H21N2O6, charge -1, SMILES CC1=C(C/C=C(C(/O)=C/C(N)=O)\N(C)C)C(C(=O)[O-])=C(O)C2=C1C=CC=C2O
- NADP(+) (MNXM5; chebi:58349), C21H25N7O17P3, charge -3, SMILES NC(=O)C1=CC=C[N+]([C@@H]2O[C@H](COP(=O)([O-])OP(=O)([O-])OC[C@H]3O[C@@H](N4C=NC5=C4N=CN=C5N)[C@H](OP(=O)([O-])[O-])[C@@H]3O)[C@@H](O)[C@H]2O)=C1
- CO (MNXM726637; chebi:17245), CO, charge 0, SMILES [C-]#[O+]
- H2O (WATER; mnx:WATER), H2O, charge 0, SMILES [H]O[H]
- O2 (MNXM735438; chebi:15379), O2, charge 0, SMILES O=O
- NADPH (MNXM738702; chebi:57783), C21H26N7O17P3, charge -4, SMILES NC(=O)C1=CN([C@@H]2O[C@H](COP(=O)([O-])OP(=O)([O-])OC[C@H]3O[C@@H](N4C=NC5=C4N=CN=C5N)[C@H](OP(=O)([O-])[O-])[C@@H]3O)[C@@H](O)[C@H]2O)C=CC1
- tetracycline (MNXM97613; chebi:77932), C22H24N2O8, charge 0, SMILES C[NH+](C)[C@@H]1C([O-])=C(C(N)=O)C(=O)[C@@]2(O)C(O)=C3C(=O)C4=C(C=CC=C4O)[C@@](C)(O)[C@H]3C[C@@H]12

The same reaction in each source database:
- MetaCyc RXN-17971: tetracycline + dioxygen + NADPH => 3-[(2Z,4Z)-5-carbamoyl-3-(dimethylamino)-4-hydroxypenta-2,4-dien-1-yl]-1,8-dihydroxy-4-methylnaphthalene-2-carboxylate + NADP+ + 2 H2O + 2 carbon monoxide
